Bloc1s6 mouse
GO-CAM causal activity model. Organism: Mus musculus, Homo sapiens.

Activities in causal order:
1. activity of Dtnbp1 [mutant phenotype: PMID 28576874]
   part of: protein localization to ciliary membrane (input Pkd2) [PMID 28576874]; kidney development [PMID 28576874]; cilium assembly [PMID 28576874]
2. activity of Cyth2 [direct assay: PMID 30151872]
   occurs in: endosome [PMID 30151872]
   part of: dendrite morphogenesis (occurs in hippocampal neuron) [PMID 30151872]
3. activity of Bloc1s6 [mutant phenotype: PMID 28701731]
   occurs in: hippocampus [PMID 28701731]
   part of: amino acid metabolic process [PMID 28701731]
4. activity of Bloc1s6 [mutant phenotype: PMID 28701731]
   occurs in: hippocampus [PMID 28701731]
   part of: nucleobase-containing compound metabolic process [PMID 28701731]
5. activity of Bloc1s6 [mutant phenotype: PMID 28701731]
   occurs in: hippocampus [PMID 28701731]
   part of: obsolete L-phenylalanine metabolic process [PMID 28701731]
6. activity of Bloc1s6 [mutant phenotype: PMID 28701731]
   occurs in: hippocampus [PMID 28701731]
   part of: gene expression (input Slc38a1) [PMID 28701731]
7. activity of Bloc1s6 [mutant phenotype: PMID 28701731]
   occurs in: hippocampus [PMID 28701731]
   part of: L-glutamine metabolic process [PMID 28701731]
8. activity of Bloc1s6 [mutant phenotype: PMID 28701731]
   occurs in: hippocampus [PMID 28701731]
   part of: adenosine metabolic process [PMID 28701731]
9. activity of Bloc1s6 [mutant phenotype: PMID 28701731]
   occurs in: hippocampus [PMID 28701731]
   part of: phospholipid metabolic process [PMID 28701731]
10. activity of Bloc1s6 [mutant phenotype: PMID 28701731]
   occurs in: hippocampus [PMID 28701731]
   part of: obsolete L-tryptophan metabolic process [PMID 28701731]
11. activity of Bloc1s6 [mutant phenotype: PMID 28701731]
   occurs in: hippocampus [PMID 28701731]
   part of: obsolete lysine metabolic process [PMID 28701731]
12. activity of Bloc1s6 [mutant phenotype: PMID 28701731]
   occurs in: hippocampus [PMID 28701731]
   part of: aspartate metabolic process [PMID 28701731]
13. activity of Bloc1s6 [mutant phenotype: PMID 28701731]
   occurs in: hippocampus [PMID 28701731]
   part of: obsolete L-histidine metabolic process [PMID 28701731]
14. activity of Bloc1s6 [mutant phenotype: PMID 28701731]
   occurs in: hippocampus [PMID 28701731]
   part of: glutamate metabolic process [PMID 28701731]
15. activity of Pikfyve [mutant phenotype: PMID 25178411]
   occurs in: platelet [PMID 25178411]
   part of: artery development [PMID 25178411]
16. activity of Pikfyve [mutant phenotype: PMID 25178411]
   occurs in: platelet [PMID 25178411]
   part of: macrophage proliferation [PMID 25178411]
17. activity of Pikfyve [mutant phenotype: PMID 25178411]
   occurs in: platelet [PMID 25178411]
   part of: inflammatory response [PMID 25178411]
18. activity of Pikfyve [mutant phenotype: PMID 25178411]
   occurs in: platelet [PMID 25178411]
   part of: lysosome organization [PMID 25178411]
19. activity of Pikfyve [mutant phenotype: PMID 25178411]
   occurs in: platelet [PMID 25178411]
   part of: secretion of lysosomal enzymes [PMID 25178411]
20. activity of Pikfyve [mutant phenotype: PMID 25178411]
   occurs in: platelet [PMID 25178411]
   part of: skin epidermis development [PMID 25178411]
21. activity of Pikfyve [mutant phenotype: PMID 25178411]
   occurs in: platelet [PMID 25178411]
   part of: multicellular organism growth [PMID 25178411]
22. activity of Pikfyve [mutant phenotype: PMID 25178411]
   occurs in: platelet [PMID 25178411]
   part of: bone mineralization [PMID 25178411]
23. activity of Pikfyve [mutant phenotype: PMID 25178411]
   occurs in: platelet [PMID 25178411]
   part of: single fertilization [PMID 25178411]
24. activity of Mecp2 [mutant phenotype: PMID 23750231]
   occurs in: hippocampus [PMID 23750231]
   part of: gene expression (occurs in asymmetric synapse; input Bloc1s6) [PMID 23750231]
25. activity of Mecp2 [mutant phenotype: PMID 23750231]
   occurs in: hippocampus [PMID 23750231]
   part of: gene expression (occurs in hippocampus; input Bdnf; input Bloc1s6) [PMID 23750231]
26. activity of Ap3b1 [mutant phenotype: PMID 22560444]
   occurs in: dendritic cell [PMID 22560444]
   part of: toll-like receptor 4 signaling pathway (occurs in dendritic cell) [PMID 22560444]
27. activity of Ap3b1 [mutant phenotype: PMID 22560444]
   occurs in: dendritic cell [PMID 22560444]
   part of: positive regulation of CD4-positive, alpha-beta T cell differentiation (occurs in dendritic cell) [PMID 22560444]
28. activity of Ap3b1 [mutant phenotype: PMID 22560444]
   occurs in: dendritic cell [PMID 22560444]
   part of: T-helper 1 cell activation (occurs in dendritic cell) [PMID 22560444]
29. activity of Ap3b1 [mutant phenotype: PMID 22560444]
   occurs in: dendritic cell [PMID 22560444]
   part of: response to Gram-positive bacterium (occurs in dendritic cell) [PMID 22560444]
30. activity of Ap3b1 [mutant phenotype: PMID 22560444]
   occurs in: dendritic cell [PMID 22560444]
   part of: antigen processing and presentation of peptide antigen via MHC class II (occurs in dendritic cell) [PMID 22560444]
31. activity of Ap3b1 [mutant phenotype: PMID 22560444]
   occurs in: dendritic cell [PMID 22560444]
   part of: toll-like receptor signaling pathway (occurs in dendritic cell) [PMID 22560444]
32. activity of Ap3b1 [mutant phenotype: PMID 22560444]
   occurs in: dendritic cell [PMID 22560444]
   part of: protein localization to phagocytic vesicle (occurs in dendritic cell; input Tlr4; input Myd88) [PMID 22560444]
33. activity of Bloc1s6 [direct assay: PMID 19116644]
   occurs in: podocyte [PMID 19116644]
   part of: cellular response to epidermal growth factor stimulus (occurs in podocyte) [PMID 19116644]
34. activity of Hps1 [mutant phenotype: PMID 16249233]
   occurs in: fibroblast [PMID 16249233]
   part of: organelle localization (occurs in perinuclear region of cytoplasm) [PMID 16249233]
35. activity of Lamp1 [sequence orthology: PMID 16249233]
   occurs in: fibroblast [PMID 16249233]
   part of: organelle localization (occurs in perinuclear region of cytoplasm) [PMID 16249233]
36. activity of Hps1 [mutant phenotype: PMID 16249233]
   occurs in: fibroblast [PMID 16249233]
   part of: organelle transport along microtubule (occurs in perinuclear region of cytoplasm) [PMID 16249233]
37. activity of Bloc1s6 [mutant phenotype: PMID 32929010]
   part of: vasculature development [PMID 32929010]
38. activity of Gp6 [mutant phenotype: PMID 32929010]
   part of: vasculature development [PMID 32929010]
39. activity of Bloc1s6 [mutant phenotype: PMID 32929010]
   part of: platelet dense granule organization [PMID 32929010]
40. activity of Unc13d [mutant phenotype: PMID 32929010]
   part of: platelet dense granule organization [PMID 32929010]
41. activity of Unc13d [mutant phenotype: PMID 32929010]
   part of: vasculature development [PMID 32929010]
42. activity of Gp6 [mutant phenotype: PMID 32929010]
   part of: vasculature development (occurs in meninges) [PMID 32929010]
43. activity of Bloc1s6 [mutant phenotype: PMID 30710063]
   part of: lipid homeostasis (occurs in plasma) [PMID 30710063]
44. activity of Hps1 [mutant phenotype: PMID 30710063]
   part of: lipid homeostasis (occurs in plasma) [PMID 30710063]
45. activity of Hps6 [mutant phenotype: PMID 30710063]
   part of: lipid homeostasis (occurs in plasma) [PMID 30710063]
46. activity of Bloc1s6 [mutant phenotype: PMID 30498428]
   part of: cytoskeleton organization (occurs in dentate gyrus) [PMID 30498428]
47. activity of Bloc1s6 [mutant phenotype: PMID 30498428]
   part of: hypothalamus development [PMID 30498428]
48. activity of Bloc1s6 [mutant phenotype: PMID 30498428]
   part of: locomotory exploration behavior [PMID 30498428]
49. activity of Bloc1s6 [mutant phenotype: PMID 30498428]
   part of: gene expression (input Per2) [PMID 30498428]
50. activity of Bloc1s6 [mutant phenotype: PMID 30498428]
   part of: circadian sleep/wake cycle [PMID 30498428]
51. activity of Bloc1s6 [mutant phenotype: PMID 30498428]
   part of: dentate gyrus development [PMID 30498428]
52. activity of Cyth2 [direct assay: PMID 30151872]
   occurs in: plasma membrane [PMID 30151872]
53. activity of Cyth2 [direct assay: PMID 30151872]
   occurs in: vesicle [PMID 30151872]
54. activity of Cyth2 [direct assay: PMID 30151872]
   occurs in: hippocampus [PMID 30151872]
55. activity of Cyth2 [direct assay: PMID 30151872]
   occurs in: neuron [PMID 30151872]
56. activity of Bloc1s6 [direct assay: PMID 30151872]
   occurs in: endosome [PMID 30151872]
57. activity of Bloc1s6 [mutant phenotype: PMID 30151872]
   part of: dendrite morphogenesis (occurs in hippocampal neuron) [PMID 30151872]
58. activity of Cyth2 [direct assay: PMID 30151872]
   occurs in: cytoplasm [PMID 30151872]
59. activity of Cyth2 [direct assay: PMID 30151872]
   occurs in: cell body [PMID 30151872]
60. activity of Cyth2 [mutant phenotype: PMID 30151872]
   part of: endosome organization [PMID 30151872]
61. activity of Cyth2 [direct assay: PMID 30151872]
   occurs in: presynapse [PMID 30151872]
62. activity of Cyth2 [direct assay: PMID 30151872]
   occurs in: dendritic spine [PMID 30151872]
63. activity of Cyth2 [direct assay: PMID 30151872]
   occurs in: dendritic shaft [PMID 30151872]
64. activity of Bloc1s6 [mutant phenotype: PMID 30151872]
   part of: endosome organization [PMID 30151872]
65. activity of Bloc1s6 [mutant phenotype: PMID 29074498]
   part of: protein secretion [PMID 29074498]
66. activity of Hps1 [mutant phenotype: PMID 29074498]
   part of: protein secretion [PMID 29074498]
67. activity of Rab27a [mutant phenotype: PMID 29074498]
   part of: protein secretion [PMID 29074498]
68. activity of Hps6 [mutant phenotype: PMID 29074498]
   part of: protein secretion [PMID 29074498]
69. activity of Tssk1 [mutant phenotype: PMID 29112946]
   part of: skin development [PMID 29112946]
70. activity of Tssk1 [mutant phenotype: PMID 29112946]
   part of: gene expression (occurs in hypodermis; input Cdh11) [PMID 29112946]
71. activity of Cdh11 [mutant phenotype: PMID 29112946]
   part of: skin development (occurs in fibroblast) [PMID 29112946]
72. activity of Bloc1s6 [mutant phenotype: PMID 28576874]
   part of: endosomal transport (input Pkd2) [PMID 28576874]
73. activity of Bloc1s6 [mutant phenotype: PMID 28576874]
   part of: protein localization to ciliary membrane (input Pkd2) [PMID 28576874]
74. activity of Ift20 [mutant phenotype: PMID 28576874]
   part of: protein localization to ciliary membrane (input Pkhd1; input Pkd2) [PMID 28576874]
75. activity of Trip11 [mutant phenotype: PMID 28576874]
   part of: protein localization to ciliary membrane (input Pkhd1; input Pkd2) [PMID 28576874]
76. activity of Bloc1s6 [direct assay: PMID 28576874]
   occurs in: ciliary basal body [PMID 28576874]
77. activity of Exoc7 [direct assay: PMID 28576874]
   occurs in: ciliary basal body [PMID 28576874]
78. activity of Exoc4 [mutant phenotype: PMID 28576874]
   part of: cilium assembly [PMID 28576874]
79. activity of Exoc7 [mutant phenotype: PMID 28576874]
   part of: protein localization to ciliary membrane (input Pkhd1; input Pkd2) [PMID 28576874]
80. activity of Exoc4 [mutant phenotype: PMID 28576874]
   part of: protein localization to ciliary membrane (input Pkhd1; input Pkd2) [PMID 28576874]
81. activity of Bloc1s6 [mutant phenotype: PMID 28576874]
   part of: kidney development [PMID 28576874]
82. activity of Bloc1s6 [mutant phenotype: PMID 26294018]
   part of: memory [PMID 26294018]
83. activity of Dtnbp1 [mutant phenotype: PMID 26294018]
   part of: memory [PMID 26294018]
84. activity of Bloc1s2 [mutant phenotype: PMID 27719760]
   part of: cerebral cortex neuron differentiation [PMID 27719760]
85. activity of Bloc1s2 [mutant phenotype: PMID 27719760]
   part of: neural precursor cell proliferation [PMID 27719760]
86. activity of Bloc1s2 [mutant phenotype: PMID 27719760]
   part of: cerebral cortex development [PMID 27719760]
87. activity of Bloc1s2 [mutant phenotype: PMID 27719760]
   part of: Notch signaling pathway [PMID 27719760]
88. activity of Bloc1s2 [mutant phenotype: PMID 27719760]
   part of: hematopoietic progenitor cell differentiation [PMID 27719760]
89. activity of Bloc1s2 [mutant phenotype: PMID 27719760]
   part of: embryonic hemopoiesis [PMID 27719760]
90. activity of Bloc1s2 [mutant phenotype: PMID 27719760]
   part of: embryonic brain development [PMID 27719760]
91. activity of Bloc1s2 [mutant phenotype: PMID 27719760]
   part of: protein catabolic process (occurs in lysosome; input Notch1) [PMID 27719760]
92. activity of Bloc1s2 [mutant phenotype: PMID 27719760]
   part of: intracellular protein transport (input Notch1) [PMID 27719760]
93. activity of Bloc1s5 [sequence orthology: PMID 27927957]
   part of: gene expression (input Bloc1s5; input Arpc5; input Arpc2) [PMID 27927957]
94. activity of Bloc1s5 [mutant phenotype: PMID 27927957]
   part of: gene expression (input Bloc1s5; input Arpc5; input Arpc2) [PMID 27927957]
95. activity of Bloc1s6 [sequence orthology: PMID 27927957]
   part of: gene expression (input Dtnbp1; input Arpc2; input Arpc5) [PMID 27927957]
96. activity of Bloc1s6 [mutant phenotype: PMID 27927957]
   part of: gene expression (input Dtnbp1; input Arpc2; input Arpc5) [PMID 27927957]
97. activity of Dtnbp1 [mutant phenotype, sequence orthology: PMID 27927957]
   part of: gene expression (input Arpc5; input Arpc2) [PMID 27927957]
98. activity of Washc1 [mutant phenotype: PMID 27927957]
   part of: gene expression (input Arpc5) [PMID 27927957]
99. activity of Bloc1s6 [sequence orthology: PMID 27927957]
   part of: actin cytoskeleton organization [PMID 27927957]
100. activity of Bloc1s6 [mutant phenotype: PMID 25178411]
   part of: pigmentation [PMID 25178411]
101. activity of Bloc1s6 [direct assay: PMID 23750231]
   occurs in: axon terminus [PMID 23750231]
102. activity of Bloc1s6 [direct assay: PMID 23750231]
   occurs in: cell body [PMID 23750231]
103. activity of Bloc1s6 [direct assay: PMID 23750231]
   occurs in: dendritic spine [PMID 23750231]
104. activity of Bloc1s6 [direct assay: PMID 23750231]
   occurs in: synaptic vesicle [PMID 23750231]
105. activity of Bloc1s6 [direct assay: PMID 23750231]
   occurs in: endoplasmic reticulum lumen [PMID 23750231]
106. activity of Bloc1s6 [direct assay: PMID 23750231]
   occurs in: multivesicular body, internal vesicle [PMID 23750231]
107. activity of Mecp2 [mutant phenotype: PMID 23750231]
   part of: protein localization to presynapse (occurs in dentate gyrus; input Bloc1s6) [PMID 23750231]
108. activity of Dtnbp1 [mutant phenotype: PMID 23750231]
   part of: axo-dendritic protein transport (occurs in dentate gyrus; input Vamp7) [PMID 23750231]
109. activity of Bdnf [direct assay: PMID 23750231]
   occurs in: presynapse [PMID 23750231]
110. activity of Mecp2 [mutant phenotype: PMID 23750231]
   part of: axo-dendritic protein transport (occurs in dentate gyrus; input Bdnf) [PMID 23750231]
111. activity of Bloc1s6 [mutant phenotype: PMID 23750231]
   part of: axo-dendritic protein transport (occurs in dentate gyrus; input Bdnf) [PMID 23750231]
112. activity of Dtnbp1 [mutant phenotype: PMID 23750231]
   part of: axo-dendritic protein transport (occurs in dentate gyrus; input Bdnf) [PMID 23750231]
113. activity of Oca2 [direct assay: PMID 22718909]
   occurs in: melanosome [PMID 22718909]
114. activity of Oca2 [direct assay: PMID 22718909]
   occurs in: cell surface [PMID 22718909]
115. activity of Oca2 [mutant phenotype: PMID 22718909]
   part of: endosome to melanosome transport [PMID 22718909]
116. protein-containing complex binding, enabled by Oca2 [mutant phenotype: PMID 22718909]
   occurs in: melanosome [PMID 22718909]
117. activity of Bloc1s6 [mutant phenotype: PMID 22718909]
   part of: endosome to melanosome transport (input Oca2) [PMID 22718909]
118. activity of Slc24a5 [sequence orthology: PMID 23364476]
   part of: eye pigmentation [PMID 23364476]
119. activity of Slc24a5 [sequence orthology: PMID 23364476]
   part of: camera-type eye development [PMID 23364476]
120. activity of Slc24a5 [sequence orthology: PMID 23364476]
   part of: cellular pigmentation [PMID 23364476]
121. activity of Slc24a5 [sequence orthology: PMID 23364476]
   part of: skin development [PMID 23364476]
122. activity of Slc24a5 [sequence orthology: PMID 23364476]
   part of: melanosome assembly (occurs in skin) [PMID 23364476]
123. activity of Hps6 [mutant phenotype: PMID 23364476]
   is causally upstream of, positive effect (+) step 124 (gene expression) [mutant phenotype: PMID 23364476]
124. gene expression
   input: Slc24a5 [PMID 23364476]
   occurs in: skin [PMID 23364476]
125. activity of Bloc1s6 [mutant phenotype: PMID 23364476]
   part of: gene expression (occurs in skin; input Slc24a5) [PMID 23364476]
126. activity of Slc35d3 [sequence orthology: PMID 22611153]
   occurs in: Golgi apparatus [PMID 22611153]
127. activity of Slc35d3 [sequence orthology: PMID 22611153]
   occurs in: early endosome [PMID 22611153]
128. activity of Bloc1s6 [mutant phenotype: PMID 22611153]
   part of: gene expression (occurs in platelet; input Slc35d3) [PMID 22611153]
129. activity of Ap3b1 [mutant phenotype: PMID 22611153]
   part of: gene expression (occurs in platelet; input Slc35d3) [PMID 22611153]
130. activity of Slc35d3 [sequence orthology: PMID 22611153]
   occurs in: lytic vacuole [PMID 22611153]
131. activity of Bloc1s6 [mutant phenotype: PMID 22611153]
   part of: melanosome localization (occurs in melanocyte; input SLC35D3; input Tyrp1; input Stx12) [PMID 22611153]
132. activity of Ap3b1 [mutant phenotype: PMID 22560444]
   occurs in: dendritic cell [PMID 22560444]
133. activity of Dtnbp1 [mutant phenotype: PMID 22423091]
   part of: intracellular protein localization (occurs in dentate gyrus) [PMID 22423091]
134. activity of Bloc1s6 [genetic interaction, sequence orthology: PMID 17496220, PMID 22423091]
   part of: gene expression [PMID 17496220, PMID 22423091]
135. activity of Dtnbp1 [mutant phenotype: PMID 22423091]
   part of: gene expression [PMID 22423091]
136. actin filament binding, enabled by Bloc1s6 [direct assay: PMID 19116644]
   occurs in: podocyte [PMID 19116644]
137. activity of Bloc1s6 [direct assay: PMID 19116644]
   occurs in: smooth muscle cell [PMID 19116644]
138. activity of Bloc1s6 [direct assay: PMID 19116644]
   occurs in: renal artery [PMID 19116644]
139. activity of Bloc1s6 [direct assay: PMID 19116644]
   occurs in: mesangial cell [PMID 19116644]
140. activity of Bloc1s6 [direct assay: PMID 19116644]
   occurs in: podocyte [PMID 19116644]
141. activity of Bloc1s6 [direct assay: PMID 19116644]
   occurs in: actin filament [PMID 19116644]
142. activity of Bloc1s6 [direct assay: PMID 19116644]
   occurs in: ruffle [PMID 19116644]
143. activity of Bloc1s6 [mutant phenotype: PMID 19116644]
   part of: actin filament network formation [PMID 19116644]
144. activity of Bloc1s6 [direct assay: PMID 19116644]
   occurs in: focal adhesion [PMID 19116644]
145. activity of Bloc1s6 [direct assay: PMID 19116644]
   occurs in: stress fiber [PMID 19116644]
146. activity of Bloc1s6 [genetic interaction, mutant phenotype: PMID 20182440]
   part of: gene expression (input Ccn3; input Fbn1) [PMID 20182440]
147. activity of Smad3 [genetic interaction: PMID 20182440]
   part of: gene expression (input Ccn3; input Fbn1) [PMID 20182440]
148. activity of Ccn3 [direct assay: PMID 20182440]
   part of: transforming growth factor beta receptor signaling pathway [PMID 20182440]
149. activity of Ccn3 [direct assay: PMID 20182440]
   part of: Wnt signaling pathway [PMID 20182440]
150. activity of Wnt3a [direct assay, genetic interaction: PMID 20182440]
   part of: gene expression (input Ccn3) [PMID 20182440]
151. activity of Tgfb1 [genetic interaction: PMID 20182440]
   part of: gene expression (input Ccn3) [PMID 20182440]
152. activity of FBN1 [sequence orthology: PMID 20182440]
   part of: gene expression (input CCN3) [PMID 20182440]
153. activity of FBN1 [sequence orthology: PMID 20182440]
   part of: collagen fibril organization [PMID 20182440]
154. activity of CCN3 [sequence orthology: PMID 20182440]
   part of: collagen fibril organization [PMID 20182440]
155. activity of Bloc1s6 [mutant phenotype: PMID 19381131]
   part of: response to activity [PMID 19381131]
156. activity of Bloc1s6 [mutant phenotype: PMID 19381131]
   part of: respiratory system process [PMID 19381131]
157. activity of Bloc1s6 [mutant phenotype: PMID 19381131]
   part of: multicellular organism growth [PMID 19381131]
158. activity of Bloc1s6 [mutant phenotype: PMID 16439805, PMID 19381131]
   part of: lung development [PMID 16439805, PMID 19381131]
159. activity of Pi4k2a [direct assay: PMID 19010779]
   occurs in: clathrin-sculpted vesicle [PMID 19010779]
160. activity of Bloc1s6 [direct assay: PMID 19010779]
   occurs in: cytosol [PMID 19010779]
161. activity of Pi4k2a [direct assay: PMID 19010779]
   occurs in: membrane [PMID 19010779]
162. activity of Bloc1s6 [direct assay: PMID 19010779]
   occurs in: membrane [PMID 19010779]
163. activity of Clhc1 [direct assay: PMID 19010779]
   occurs in: membrane [PMID 19010779]
164. activity of Dtnbp1 [direct assay: PMID 19010779]
   occurs in: clathrin-sculpted vesicle [PMID 19010779]
165. activity of Slc30a3 [direct assay: PMID 19010779]
   occurs in: clathrin-sculpted vesicle [PMID 19010779]
166. activity of Tyr [mutant phenotype: PMID 18715234]
   part of: developmental pigmentation [PMID 18715234]
167. activity of Tyr [mutant phenotype: PMID 18715234]
   part of: eye pigmentation [PMID 18715234]
168. activity of Bloc1s6 [mutant phenotype: PMID 18715234]
   part of: developmental pigmentation [PMID 18715234]
169. activity of Bloc1s6 [mutant phenotype: PMID 18715234]
   part of: eye pigmentation [PMID 18715234]
170. activity of Lyst [mutant phenotype: PMID 18715234]
   part of: eye pigmentation [PMID 18715234]
171. activity of Vps33a [mutant phenotype: PMID 18715234]
   part of: developmental pigmentation [PMID 18715234]
172. activity of Hps3 [mutant phenotype: PMID 18715234]
   part of: eye pigmentation [PMID 18715234]
173. activity of Rab38 [mutant phenotype: PMID 18715234]
   part of: eye pigmentation [PMID 18715234]
174. activity of Hps1 [mutant phenotype: PMID 18715234]
   part of: eye pigmentation [PMID 18715234]
175. activity of Tyrp1 [mutant phenotype: PMID 18715234]
   part of: eye pigmentation [PMID 18715234]
176. activity of Tyrp1 [genetic interaction, mutant phenotype: PMID 18715234]
   part of: eye development [PMID 18715234]
177. activity of Mitf [mutant phenotype: PMID 18715234]
   part of: eye pigmentation [PMID 18715234]
178. activity of Mitf [mutant phenotype: PMID 18715234]
   part of: developmental pigmentation [PMID 18715234]
179. activity of Pmel [genetic interaction: PMID 18715234]
   part of: eye development [PMID 18715234]
180. activity of Dct [mutant phenotype: PMID 18715234]
   part of: eye pigmentation [PMID 18715234]
181. activity of Tnfrsf1a [mutant phenotype: PMID 17884256]
   part of: gene expression (occurs in brain; input Aqp4; input Nos2; input Gfap) [PMID 17884256]
182. activity of Tnfrsf1a [mutant phenotype: PMID 17884256]
   part of: cellular response to lipopolysaccharide (occurs in brain) [PMID 17884256]
183. activity of Tnfrsf1a [mutant phenotype: PMID 17884256]
   part of: apoptotic process (occurs in brain) [PMID 17884256]
184. activity of Tnfrsf1a [mutant phenotype: PMID 17884256]
   part of: astrocyte activation [PMID 17884256]
185. activity of Tnfrsf1a [mutant phenotype: PMID 17884256]
   part of: establishment of blood-brain barrier [PMID 17884256]
186. activity of Tnfrsf1a [mutant phenotype: PMID 17884256]
   part of: tumor necrosis factor-mediated signaling pathway [PMID 17884256]
187. activity of Tnf [direct assay: PMID 17884256]
   part of: response to lipopolysaccharide [PMID 17884256]
188. activity of Tnfrsf1a [direct assay: PMID 17884256]
   occurs in: cell surface [PMID 17884256]
189. activity of Bloc1s6 [genetic interaction: PMID 17581616]
   part of: skin development [PMID 17581616]
190. activity of Bloc1s6 [genetic interaction: PMID 17581616]
   part of: immune response [PMID 17581616]
191. activity of Fbn1 [genetic interaction: PMID 17581616]
   part of: skin development [PMID 17581616]
192. activity of Fbn1 [genetic interaction: PMID 17581616]
   part of: immune response [PMID 17581616]
193. activity of Bloc1s6 [genetic interaction: PMID 17581616]
   part of: gene expression (occurs in skin; input Tnfsf13b; input Il6; input Il10; input Ifng) [PMID 17581616]
194. activity of Fbn1 [genetic interaction: PMID 17581616]
   part of: gene expression (occurs in skin; input Tnfsf13b; input Il6; input Il10; input Ifng) [PMID 17581616]
195. activity of Tnfsf13b [mutant phenotype: PMID 17581616]
   part of: skin development [PMID 17581616]
196. activity of Tnfsf13b [mutant phenotype: PMID 17581616]
   part of: B cell activation (occurs in spleen) [PMID 17581616]
197. activity of Tnfsf13b [mutant phenotype: PMID 17581616]
   part of: immune response [PMID 17581616]
198. activity of Tnfsf13b [mutant phenotype: PMID 17581616]
   part of: gene expression (input Il5) [PMID 17581616]
199. activity of Fbn1 [genetic interaction: PMID 17496220]
   part of: regulation of plasma lipoprotein particle levels [PMID 17496220]
200. activity of Bloc1s6 [genetic interaction: PMID 17496220]
   part of: regulation of plasma lipoprotein particle levels [PMID 17496220]
201. activity of Fbn1 [genetic interaction: PMID 17496220]
   part of: gene expression [PMID 17496220]
202. activity of Fbn1 [genetic interaction: PMID 17496220]
   part of: triglyceride homeostasis [PMID 17496220]
203. activity of Bloc1s6 [genetic interaction: PMID 17496220]
   part of: triglyceride homeostasis [PMID 17496220]
204. activity of Fbn1 [genetic interaction: PMID 17496220]
   part of: response to oxidative stress [PMID 17496220]
205. activity of Bloc1s6 [genetic interaction: PMID 17496220]
   part of: response to oxidative stress [PMID 17496220]
206. activity of Fbn1 [genetic interaction: PMID 17496220]
   part of: vasodilation [PMID 17496220]
207. activity of Bloc1s6 [genetic interaction: PMID 17496220]
   part of: vasodilation [PMID 17496220]
208. activity of Fbn1 [genetic interaction: PMID 17496220]
   part of: inflammatory response [PMID 17496220]
209. activity of Bloc1s6 [genetic interaction: PMID 17496220]
   part of: inflammatory response [PMID 17496220]
210. activity of Fbn1 [genetic interaction: PMID 17496220]
   part of: angiogenesis [PMID 17496220]
211. activity of Bloc1s6 [genetic interaction: PMID 17496220]
   part of: angiogenesis [PMID 17496220]
212. activity of Fbn1 [mutant phenotype: PMID 16439805]
   part of: lung development [PMID 16439805]
213. activity of Bloc1s6 [mutant phenotype: PMID 16439805]
   part of: gene expression (input Mfap5) [PMID 16439805]
214. activity of Fbn1 [mutant phenotype: PMID 16439805]
   part of: gene expression (input Mfap5) [PMID 16439805]
215. activity of Fbn1 [mutant phenotype: PMID 16439805]
   part of: lung alveolus development [PMID 16439805]
216. activity of Bloc1s6 [mutant phenotype: PMID 16439805]
   part of: lung alveolus development [PMID 16439805]
217. activity of Fbn1 [mutant phenotype: PMID 16439805]
   part of: response to mechanical stimulus [PMID 16439805]
218. activity of Dtnbp1 [direct assay: PMID 16760431]
   occurs in: microvesicle [PMID 16760431]
219. activity of Snapin [direct assay: PMID 16760431]
   occurs in: microvesicle [PMID 16760431]
220. activity of Bloc1s6 [direct assay: PMID 16760431]
   occurs in: microvesicle [PMID 16760431]
221. activity of Bloc1s5 [direct assay: PMID 16760431]
   occurs in: microvesicle [PMID 16760431]
222. activity of Slc30a3 [direct assay: PMID 16760431]
   occurs in: microvesicle [PMID 16760431]
223. activity of Ap3d1 [direct assay: PMID 16760431]
   occurs in: microvesicle [PMID 16760431]
224. activity of Ap3d1 [mutant phenotype: PMID 16760431]
   part of: protein localization to membrane (occurs in microvesicle; input Dtnbp1; input Bloc1s6; input Slc30a3) [PMID 16760431]
225. activity of Dtnbp1 [direct assay: PMID 16760431]
   occurs in: cell body [PMID 16760431]
226. activity of Dtnbp1 [direct assay: PMID 16760431]
   occurs in: neuron projection terminus [PMID 16760431]
227. activity of Pip4k2a [direct assay: PMID 16760431]
   occurs in: cell body [PMID 16760431]
228. activity of Pip4k2a [direct assay: PMID 16760431]
   occurs in: neuron projection terminus [PMID 16760431]
229. activity of Ap3d1 [direct assay: PMID 16760431]
   part of: vesicle coat assembly [PMID 16760431]
230. activity of Ap3b1 [mutant phenotype: PMID 16760431]
   part of: protein localization to plasma membrane (occurs in fibroblast; input Lamp1) [PMID 16760431]
231. activity of Bloc1s6 [mutant phenotype: PMID 16760431]
   part of: protein localization to plasma membrane (occurs in fibroblast; input Lamp1) [PMID 16760431]
232. activity of Ap3d1 [mutant phenotype: PMID 16760431]
   part of: protein localization to membrane (occurs in microvesicle; input Vamp7) [PMID 16760431]
233. activity of Bloc1s6 [mutant phenotype: PMID 16760431]
   part of: protein localization to membrane (occurs in microvesicle; input Vamp7) [PMID 16760431]
234. activity of Ap3b1 [mutant phenotype: PMID 16760431]
   part of: protein localization to membrane (occurs in microvesicle; input Vamp7) [PMID 16760431]
235. activity of Lamp1 [direct assay: PMID 16249233]
   occurs in: late endosome [PMID 16249233]
236. activity of Lamp1 [direct assay: PMID 16249233]
   occurs in: lysosome [PMID 16249233]
237. activity of Fbn1 [mutant phenotype: PMID 15610515]
   part of: elastic fiber assembly (occurs in hypodermis) [PMID 15610515]
238. activity of Fbn1 [mutant phenotype: PMID 15610515]
   part of: intracellular protein localization (occurs in hypodermis; input Fbln5; input Fbn1; input Fbln2) [PMID 15610515]
239. activity of Fbn1 [mutant phenotype: PMID 15610515]
   part of: elastic fiber assembly (occurs in connective tissue) [PMID 15610515]
240. activity of Slc30a4 [mutant phenotype: PMID 15109702]
   part of: otolith development [PMID 15109702]
241. activity of Ap3d1 [mutant phenotype: PMID 15109702]
   part of: otolith development [PMID 15109702]
242. activity of Bloc1s5 [mutant phenotype: PMID 15109702]
   part of: otolith development [PMID 15109702]
243. activity of Bloc1s6 [mutant phenotype: PMID 15109702]
   part of: otolith development [PMID 15109702]
244. activity of Otop1 [mutant phenotype: PMID 15109702]
   part of: otolith development [PMID 15109702]
245. activity of Otop1 [mutant phenotype: PMID 15109702]
   part of: swimming behavior [PMID 15109702]
246. activity of Bloc1s6 [mutant phenotype: PMID 15109702]
   part of: swimming behavior [PMID 15109702]
247. activity of Bloc1s5 [mutant phenotype: PMID 15109702]
   part of: swimming behavior [PMID 15109702]
248. activity of Slc30a4 [mutant phenotype: PMID 15109702]
   part of: swimming behavior [PMID 15109702]
249. activity of Fbn1 [mutant phenotype: PMID 12485443]
   part of: endothelial cell differentiation (occurs in thoracic aorta) [PMID 12485443]
250. activity of Fbn1 [mutant phenotype: PMID 12485443]
   part of: response to acetylcholine (occurs in endothelial cell) [PMID 12485443]
251. activity of Fbn1 [mutant phenotype: PMID 12485443]
   part of: response to ATP (occurs in endothelial cell) [PMID 12485443]
252. activity of Fbn1 [mutant phenotype: PMID 12485443]
   part of: response to peptide (occurs in endothelial cell) [PMID 12485443]
253. activity of Fbn1 [mutant phenotype: PMID 12485443]
   part of: response to xenobiotic stimulus (occurs in endothelial cell) [PMID 12485443]
254. activity of Fbn1 [mutant phenotype: PMID 12485443]
   part of: vasodilation (occurs in thoracic aorta) [PMID 12485443]
255. activity of Fbn1 [mutant phenotype: PMID 12485443]
   part of: response to nitric oxide (occurs in endothelial cell) [PMID 12485443]
256. protein binding, enabled by Bloc1s6 [physical interaction: PMID 28576874, PMID 30151872]
257. protein binding, enabled by Cyth2 [physical interaction: PMID 30151872]
258. protein binding, enabled by Ift20 [physical interaction: PMID 28576874]
259. protein binding, enabled by Exoc7 [physical interaction: PMID 28576874]
260. protein binding, enabled by Exoc4 [physical interaction: PMID 28576874]
261. protein binding, enabled by Ift88 [physical interaction: PMID 28576874]
262. protein binding, enabled by Trip11 [physical interaction: PMID 28576874]
263. protein binding, enabled by Ift25 [physical interaction: PMID 28576874]
264. protein binding, enabled by Bloc1s2 [physical interaction: PMID 27719760]
265. protein binding, enabled by Notch1 [physical interaction: PMID 27719760]
266. AP-3 adaptor complex binding, enabled by Slc30a3 [direct assay: PMID 19010779]
267. AP-3 adaptor complex binding, enabled by Pi4k2a [direct assay: PMID 19010779]
268. AP-3 adaptor complex binding, enabled by Ap3d1 [direct assay: PMID 19010779]
269. AP-3 adaptor complex binding, enabled by Ap3b1 [direct assay: PMID 19010779]
270. AP-3 adaptor complex binding, enabled by Ap3b2 [direct assay: PMID 19010779]
271. AP-3 adaptor complex binding, enabled by Clhc1 [direct assay: PMID 19010779]
272. AP-3 adaptor complex binding, enabled by Hsp90aa1 [direct assay: PMID 19010779]
273. AP-3 adaptor complex binding, enabled by Hsp90b1 [direct assay: PMID 19010779]
274. AP-3 adaptor complex binding, enabled by Hspa8 [direct assay: PMID 19010779]
275. AP-3 adaptor complex binding, enabled by Sytl4 [direct assay: PMID 19010779]
276. AP-3 adaptor complex binding, enabled by Anxa2 [direct assay: PMID 19010779]
277. AP-3 adaptor complex binding, enabled by Bloc1s6 [direct assay: PMID 19010779]
278. AP-3 adaptor complex binding, enabled by Bloc1s5 [direct assay: PMID 19010779]
279. AP-3 adaptor complex binding, enabled by Dtnbp1 [direct assay: PMID 19010779]
280. AP-3 adaptor complex binding, enabled by Septin7 [direct assay: PMID 19010779]
281. AP-3 adaptor complex binding, enabled by Ap3m1 [direct assay: PMID 19010779]
282. AP-3 adaptor complex binding, enabled by Ap3m2 [direct assay: PMID 19010779]
283. AP-3 adaptor complex binding, enabled by Slc6a16 [direct assay: PMID 19010779]
284. AP-3 adaptor complex binding, enabled by Clta [direct assay: PMID 19010779]
285. AP-3 adaptor complex binding, enabled by Bloc1s3 [direct assay: PMID 19010779]
286. AP-3 adaptor complex binding, enabled by Bloc1s4 [direct assay: PMID 19010779]
287. AP-3 adaptor complex binding, enabled by Ap3s1 [direct assay: PMID 19010779]
288. AP-3 adaptor complex binding, enabled by Ap3s2 [direct assay: PMID 19010779]
289. AP-1 adaptor complex binding, enabled by Clhc1 [direct assay: PMID 19010779]
290. AP-1 adaptor complex binding, enabled by Clta [direct assay: PMID 19010779]
291. AP-3 adaptor complex binding, enabled by Aanat [direct assay: PMID 19010779]
292. AP-3 adaptor complex binding, enabled by Hps6 [direct assay: PMID 19010779]
293. AP-3 adaptor complex binding, enabled by VPS33B [sequence orthology: PMID 19010779]
294. microfibril binding, enabled by Mfap5 [direct assay: PMID 16439805]
Other statements:
- AP-1 adaptor complex (made of Oca2) [sequence orthology: PMID 22718909]
- AP-3 adaptor complex (made of Oca2) [sequence orthology: PMID 22718909]
- BLOC-1 complex (made of Cyth2, Dtnbp1) [direct assay: PMID 22423091, PMID 30151872]

Gene products: Aanat, Anxa2, Ap3b1, Ap3b2, Ap3d1, Ap3m1, Ap3m2, Ap3s1, Ap3s2, Aqp4, Arpc2, Arpc5, Bdnf, Bloc1s2, Bloc1s3, Bloc1s4, Bloc1s5, Bloc1s6, CCN3, Ccn3, Cdh11, Clhc1, Clta, Cyth2, Dct, Dtnbp1, Exoc4, Exoc7, FBN1, Fbln2, Fbln5, Fbn1, Gfap, Gp6, Hps1, Hps3, Hps6, Hsp90aa1, Hsp90b1, Hspa8, Ifng, Ift20, Ift25, Ift88, Il10, Il5, Il6, Lamp1, Lyst, Mecp2, Mfap5, Mitf, Myd88, Nos2, Notch1, Oca2, Otop1, Per2, Pi4k2a, Pikfyve, Pip4k2a, Pkd2, Pkhd1, Pmel, Rab27a, Rab38, SLC35D3, Septin7, Slc24a5, Slc30a3, Slc30a4, Slc35d3, Slc38a1, Slc6a16, Smad3, Snapin, Stx12, Sytl4, Tgfb1, Tlr4, Tnf, Tnfrsf1a, Tnfsf13b, Trip11, Tssk1, Tyr, Tyrp1, Unc13d, VPS33B, Vamp7, Vps33a, Washc1, Wnt3a